Dot1l (MGI:MGI:2143886)
GO-CAM causal activity model. Organism: Mus musculus.

Annotated activities:
- Dot1l has histone methyltransferase activity [PMID 14572310]
- Dot1l acts causally upstream of or within positive regulation of cell population proliferation [PMID 15851025]
- Dot1l acts causally upstream of or within obsolete histone H3-K79 methylation [PMID 15851025]
- Dot1l acts causally upstream of or within positive regulation of transcription by RNA polymerase II [PMID 15851025]
Other statements:
- Dot1l (located in nucleus) [PMID 15851025]
- Dot1l (part of protein-containing complex) [PMID 15851025]